mir196b (ZFIN:ZDB-MIRNAG-081212-1)
GO-CAM causal activity model. Organism: Danio rerio.

Annotated activities:
- mir196b acts causally upstream of or within miRNA-mediated post-transcriptional gene silencing [genetic interaction: PMID 21787766]
- mir196b acts causally upstream of or within pectoral fin development [genetic interaction: PMID 21787766]